Operon: yebV
Organism: Escherichia coli K-12 MG1655
Source: RegulonDB 14.5
Location: 1921780-1922016, forward strand
Promoter sequences: the transcription start is the capital letter

Genes in order:
1. yebV (b1836): DUF1480 domain-containing protein YebV

Transcription units:
- yebV; activated by ppGpp. Weak evidence.
